IMP biosynthesis via de novo pathway in Thermotoga maritima (strain ATCC 43589 / DSM 3109 / JCM 10099 / NBRC 100826 / MSB8)

Class: Purine metabolism

Sub-pathway: 5-amino-1-(5-phospho-D-ribosyl)imidazole from N(2)-formyl-N(1)-(5-phospho-D-ribosyl)glycinamide
Step 1 of 2: Phosphoribosylformylglycinamidine synthase subunit PurL, gene purL (TM_1246), UniProt Q9X0X3, EC 6.3.5.3
  N(2)-formyl-N(1)-(5-phospho-beta-D-ribosyl)glycinamide + L-glutamine + ATP + H2O = 2-formamido-N(1)-(5-O-phospho-beta-D-ribosyl)acetamidine + L-glutamate + ADP + phosphate + H(+) [RHEA:17129] PMID:17154526
  Location: Cytoplasm
  Evidence for the pathway: by sequence model
Step 1 of 2: Phosphoribosylformylglycinamidine synthase subunit PurQ, gene purQ (TM_1245), UniProt Q9X0X2, EC 6.3.5.3, 3.5.1.2
  N(2)-formyl-N(1)-(5-phospho-beta-D-ribosyl)glycinamide + L-glutamine + ATP + H2O = 2-formamido-N(1)-(5-O-phospho-beta-D-ribosyl)acetamidine + L-glutamate + ADP + phosphate + H(+) [RHEA:17129]
  L-glutamine + H2O = L-glutamate + NH4(+) [RHEA:15889]
  Location: Cytoplasm
  Function: Part of the phosphoribosylformylglycinamidine synthase complex involved in the purines biosynthetic pathway. Catalyzes the ATP-dependent conversion of formylglycinamide ribonucleotide (FGAR) and glutamine to yield formylglycinamidine ribonucleotide (FGAM) and glutamate. The FGAM synthase complex is composed of three subunits. PurQ produces an ammonia molecule by converting glutamine to glutamate. PurL transfers the ammonia molecule to FGAR to form FGAM in an ATP-dependent manner. PurS interacts with PurQ and PurL and is thought to assist in the transfer of the ammonia molecule from PurQ to PurL.
  Evidence for the pathway: by sequence model
Step 1 of 2: Phosphoribosylformylglycinamidine synthase subunit PurS, gene purS (TM_1244), UniProt Q9X0X1, EC 6.3.5.3
  N(2)-formyl-N(1)-(5-phospho-beta-D-ribosyl)glycinamide + L-glutamine + ATP + H2O = 2-formamido-N(1)-(5-O-phospho-beta-D-ribosyl)acetamidine + L-glutamate + ADP + phosphate + H(+) [RHEA:17129] PMID:18597481
  Location: Cytoplasm
  Evidence for the pathway: by sequence model

Sub-pathway: 5-amino-1-(5-phospho-D-ribosyl)imidazole-4-carboxylate from 5-amino-1-(5-phospho-D-ribosyl)imidazole (N5-CAIR route)
Step 2 of 2: N5-carboxyaminoimidazole ribonucleotide mutase, gene purE (TM_0446), UniProt Q9WYS7, EC 5.4.99.18
  5-carboxyamino-1-(5-phospho-D-ribosyl)imidazole + H(+) = 5-amino-1-(5-phospho-D-ribosyl)imidazole-4-carboxylate [RHEA:13193]
  Evidence for the pathway: by sequence model

Sub-pathway: 5-amino-1-(5-phospho-D-ribosyl)imidazole-4-carboxamide from 5-amino-1-(5-phospho-D-ribosyl)imidazole-4-carboxylate
Step 1 of 2: Phosphoribosylaminoimidazole-succinocarboxamide synthase, gene purC (TM_1243), UniProt Q9X0X0, EC 6.3.2.6
  5-amino-1-(5-phospho-D-ribosyl)imidazole-4-carboxylate + L-aspartate + ATP = (2S)-2-[5-amino-1-(5-phospho-beta-D-ribosyl)imidazole-4-carboxamido]succinate + ADP + phosphate + 2 H(+) [RHEA:22628]
Step 2 of 2: Adenylosuccinate lyase, gene purB (TM_1095), UniProt Q9X0I0, EC 4.3.2.2
  N(6)-(1,2-dicarboxyethyl)-AMP => fumarate + AMP [RHEA:16853]
  (2S)-2-[5-amino-1-(5-phospho-beta-D-ribosyl)imidazole-4-carboxamido]succinate => 5-amino-1-(5-phospho-beta-D-ribosyl)imidazole-4-carboxamide + fumarate [RHEA:23920]
  Function: Catalyzes two reactions in de novo purine nucleotide biosynthesis. Catalyzes the breakdown of 5-aminoimidazole- (N-succinylocarboxamide) ribotide (SAICAR or 2-[5-amino-1-(5-phospho-beta-D-ribosyl)imidazole-4-carboxamido]succinate) to 5-aminoimidazole-4-carboxamide ribotide (AICAR or 5-amino-1-(5-phospho-beta-D-ribosyl)imidazole-4-carboxamide) and fumarate, and of adenylosuccinate (ADS or N(6)-(1,2-dicarboxyethyl)-AMP) to adenosine monophosphate (AMP) and fumarate.

Sub-pathway: 5-formamido-1-(5-phospho-D-ribosyl)imidazole-4-carboxamide from 5-amino-1-(5-phospho-D-ribosyl)imidazole-4-carboxamide (10-formyl THF route)
Step 1 of 1: Bifunctional purine biosynthesis protein PurH, gene purH (TM_1249), UniProt Q9X0X6, EC 2.1.2.3, 3.5.4.10
  (6R)-10-formyltetrahydrofolate + 5-amino-1-(5-phospho-beta-D-ribosyl)imidazole-4-carboxamide = 5-formamido-1-(5-phospho-D-ribosyl)imidazole-4-carboxamide + (6S)-5,6,7,8-tetrahydrofolate [RHEA:22192]
  IMP + H2O = 5-formamido-1-(5-phospho-D-ribosyl)imidazole-4-carboxamide [RHEA:18445]
  Evidence for the pathway: by sequence model

Sub-pathway: IMP from 5-formamido-1-(5-phospho-D-ribosyl)imidazole-4-carboxamide
Step 1 of 1: Bifunctional purine biosynthesis protein PurH, gene purH (TM_1249), UniProt Q9X0X6, EC 2.1.2.3, 3.5.4.10
  (6R)-10-formyltetrahydrofolate + 5-amino-1-(5-phospho-beta-D-ribosyl)imidazole-4-carboxamide = 5-formamido-1-(5-phospho-D-ribosyl)imidazole-4-carboxamide + (6S)-5,6,7,8-tetrahydrofolate [RHEA:22192]
  IMP + H2O = 5-formamido-1-(5-phospho-D-ribosyl)imidazole-4-carboxamide [RHEA:18445]
  Evidence for the pathway: by sequence model

Sub-pathway: N(1)-(5-phospho-D-ribosyl)glycinamide from 5-phospho-alpha-D-ribose 1-diphosphate
Step 2 of 2: Phosphoribosylamine--glycine ligase, gene purD (TM_1250), UniProt Q9X0X7, EC 6.3.4.13
  5-phospho-beta-D-ribosylamine + glycine + ATP = N(1)-(5-phospho-beta-D-ribosyl)glycinamide + ADP + phosphate + H(+) [RHEA:17453]
  Cofactors: Mg(2+), Mn(2+)
  Evidence for the pathway: by sequence model
